Pathway figure: Methionine metabolism pathway in TC root tissue and the expression profile of 23 DEGs in the pathway
Paper: Salt-Stress Response Mechanisms Using de Novo Transcriptome Sequencing of Salt-Tolerant and Sensitive Corchorus spp. Genotypes. Zemao Yang, et al. Genes (Basel). 2017 Sep;8(9):226. PMC5615359, F6
